# KDM5A (lysine demethylase 5A)

Organism: Homo sapiens
Source: PhosphoSitePlus regulatory sites

Modified sites with a known effect (5):
- S225 phosphorylation: TRRVKTQsESGDVSR | function: intracellular localization | note: JARID1A recruitment to the promoters of AKT-regulated genes | PMID 27292631
- T285 phosphorylation: QMRQRKGtLSVNFVD | function: intracellular localization | note: JARID1A recruitment to the promoters of AKT-regulated genes | PMID 27292631
- S287 phosphorylation: RQRKGTLsVNFVDLY | function: intracellular localization | note: JARID1A recruitment to the promoters of AKT-regulated genes | PMID 27292631
- T1225 phosphorylation: SRRPRLEtILSLLVS | function: intracellular localization | note: JARID1A recruitment to the promoters of AKT-regulated genes | PMID 27292631
- S1255 phosphorylation: CLTERAMsWQDRARQ | function: intracellular localization | note: JARID1A recruitment to the promoters of AKT-regulated genes | PMID 27292631

Protein type: DEMETHYLASE; Demethylase; EC 1.14.11.-; Nuclear receptor co-regulator; Nucleolus; Oxidoreductase; Transcription factor
UniProt: P29375
